Columbianetin (cpd06105) in ModelSEED biochemistry

formula C14H14O4, charge 0, mass 246.0; SMILES CC(C)(O)[C@H]1Cc2c(ccc3ccc(=O)oc23)O1; InChIKey YRAQEMCYCSSHJG-LLVKDONJSA-N

Synonyms: (+)-columbianetin; (-)-Columbianetin; (R)-Columbianetin

KEGG C09210; MetaCyc CPD-9799

Formed in:
- Osthenol => Columbianetin (rxn25767)
Consumed in:
- NADPH + O2 + H+ + Columbianetin => 2 H2O + NADP + Acetone + Angelicin (rxn25768, EC 1.14.13.115)
- O2 + Columbianetin + Reduced flavin <=> 2 H2O + H+ + Acetone + Angelicin + Flavin (rxn42636, EC 1.14.14.148)